Pyruvate metabolism (PW002447)

Organism: Saccharomyces cerevisiae S288C
Source: YMDB

Proteins
Dihydrolipoyl dehydrogenase, mitochondrial (LPD1, YFL018C, P09624); Potassium-activated aldehyde dehydrogenase, mitochondrial (ALD4, YOR374W, P46367); Pyruvate decarboxylase isozyme 2 (PDC5, YLR134W, P16467); Pyruvate decarboxylase isozyme 3 (PDC6, YGR087C, P26263); Magnesium-activated aldehyde dehydrogenase, cytosolic (ALD6, YPL061W, P54115); Pyruvate decarboxylase isozyme 1 (PDC1, YLR044C, P06169); Malate synthase 1, glyoxysomal (MLS1, YNL117W, P30952); Malate synthase 2, glyoxysomal (DAL7, YIR031C, P21826); Homocitrate synthase, mitochondrial (LYS21, YDL131W, Q12122); 2-isopropylmalate synthase 2, mitochondrial (LEU9, YOR108W, Q12166); Acetyl-CoA acetyltransferase (ERG10, YPL028W, P41338); Acetyl-CoA hydrolase (ACH1, YBL015W, P32316); 2-isopropylmalate synthase (LEU4, YNL104C, P06208); Acetyl-coenzyme A synthetase 1 (ACS1, YAL054C, Q01574); Homocitrate synthase, cytosolic isozyme (LYS20, YDL182W, P48570); Acetyl-coenzyme A synthetase 2 (ACS2, YLR153C, P52910); Dihydrolipoyllysine-residue acetyltransferase component of pyruvate dehydrogenase complex, mitochondrial (PDA2, YNL071W, P12695); Glutathione reductase (GLR1, YPL091W, P41921); Acetyl-CoA carboxylase, mitochondrial (HFA1, YMR207C, P32874); Pyruvate carboxylase 1 (PYC1, YGL062W, P11154); Acetyl-CoA carboxylase (FAS3, YNR016C, Q00955); Pyruvate kinase 1 (PYK1, YAL038W, P00549); Pyruvate kinase 2 (PYK2, YOR347C, P52489); NADPH-dependent methylglyoxal reductase GRE2 (GRE2, YOL151W, Q12068); Phosphoenolpyruvate carboxykinase [ATP] (PCK1, YKR097W, P10963); Pyruvate carboxylase 2 (PYC2, YBR218C, P32327); Malate dehydrogenase, cytoplasmic (MDH2, YOL126C, P22133); NAD-dependent malic enzyme, mitochondrial (MAE1, YKL029C, P36013); Aldehyde dehydrogenase 1, mitochondrial (ALD1, P22281); Malate dehydrogenase, peroxisomal (MDH3, YDL078C, P32419); NADPH-dependent aldose reductase GRE3 (GRE3, YHR104W, P38715); NADP-dependent alcohol dehydrogenase 7 (ADH7, YCR105W, P25377); NADP-dependent alcohol dehydrogenase 6 (ADH6, YMR318C, Q04894); Hydroxyacylglutathione hydrolase, cytoplasmic isozyme (GLO2, YDR272W, Q05584); Lactoylglutathione lyase (GLO1, YML004C, P50107); Hydroxyacylglutathione hydrolase, mitochondrial (GLO4, YOR040W, Q12320); Pyruvate dehydrogenase E1 component subunit alpha, mitochondrial (PDA1, YER178W, P16387); Cytochrome b2, mitochondrial (CYB2, YML054C, P00175); D-lactate dehydrogenase [cytochrome] 1, mitochondrial (DLD1, YDL174C, P32891); Pyruvate dehydrogenase E1 component subunit beta, mitochondrial (PDB1, YBR221C, P32473); D-lactate dehydrogenase [cytochrome] 3 (DLD3, YEL071W, P39976); D-lactate dehydrogenase [cytochrome] 2, mitochondrial (DLD2, YDL178W, P46681); Malate dehydrogenase, mitochondrial (MDH1, YKL085W, P17505); Pyruvate dehydrogenase complex protein X component, mitochondrial (PDX1, YGR193C, P16451)

Metabolites
Acetaldehyde; Glyoxylic acid; Coenzyme A; Acetic acid; Oxidized glutathione; (2R)-Homocitric acid; Adenosine monophosphate; 2-Isopropylmalic acid; Adenosine triphosphate; NAD; D-Lactaldehyde; NADH; Glutathione; Lactaldehyde; Pyruvaldehyde; Pyruvic acid; Pyrophosphate; Oxalacetic acid; S-Lactoylglutathione; L-Lactic acid; Phosphoenolpyruvic acid; (S)-Malic acid; D-Lactic acid; Acetyl-CoA; Dihydroxyacetone phosphate; Alpha-Ketoisovaleric acid; Thiamine pyrophosphate; Formic acid; NADP; acetoacetyl-CoA; malonyl-CoA; L-cysteinylglycine; hydron; S-D-Lactoylglutathione; Ethanol; water; phosphate; Carbon dioxide; ADP; (S)-Lactate; acetate; formate; (R)-lactic acid; phosphoenolpyruvate; pyruvate; (S)-malate(2-); thiamine(1+) diphosphate(1-); propylene glycol; 2-Hydroxy-2-isopropylbutanedioic acid; Hydrogen carbonate; 2-(a-Hydroxyethyl)thiamine diphosphate; Acetyl adenylate; Ferrocytochrome; Pentane; ferricytochrome c

Reactions of these enzymes among the pathway's metabolites
1. Lactaldehyde + NADP <=> Pyruvaldehyde + NADP + hydron; enzyme: NADPH-dependent methylglyoxal reductase GRE2 (GRE2)
2. Glutathione + Pyruvaldehyde <=> S-Lactoylglutathione; enzyme: Lactoylglutathione lyase (GLO1)
3. S-Lactoylglutathione + water <=> Glutathione + D-Lactic acid; enzyme: Hydroxyacylglutathione hydrolase, cytoplasmic isozyme (GLO2), Hydroxyacylglutathione hydrolase, mitochondrial (GLO4)
4. D-Lactic acid + ferricytochrome c => Pyruvic acid + Pentane + hydron; enzyme: D-lactate dehydrogenase [cytochrome] 1, mitochondrial (DLD1), D-lactate dehydrogenase [cytochrome] 3 (DLD3), D-lactate dehydrogenase [cytochrome] 2, mitochondrial (DLD2)
5. Pyruvic acid + hydron => Carbon dioxide + Acetaldehyde; enzyme: Pyruvate decarboxylase isozyme 2 (PDC5), Pyruvate decarboxylase isozyme 3 (PDC6), Pyruvate decarboxylase isozyme 1 (PDC1)
6. Acetaldehyde + Coenzyme A + NAD => NADH + hydron + Acetyl-CoA; enzyme: Potassium-activated aldehyde dehydrogenase, mitochondrial (ALD4), Magnesium-activated aldehyde dehydrogenase, cytosolic (ALD6)
7. Glyoxylic acid + Acetyl-CoA + water => Coenzyme A + hydron + (S)-Malic acid; enzyme: Malate synthase 1, glyoxysomal (MLS1), Malate synthase 2, glyoxysomal (DAL7)
8. Glyoxylic acid + Acetyl-CoA + water => hydron + Coenzyme A + (S)-malate(2-); enzyme: Malate synthase 1, glyoxysomal (MLS1), Malate synthase 2, glyoxysomal (DAL7)
9. NAD + (S)-malate(2-) => NADH + Pyruvic acid + Carbon dioxide; enzyme: NAD-dependent malic enzyme, mitochondrial (MAE1)
10. Pyruvic acid + Thiamine pyrophosphate => Carbon dioxide + 2-(a-Hydroxyethyl)thiamine diphosphate; enzyme: Glutathione reductase (GLR1), Pyruvate dehydrogenase E1 component subunit beta, mitochondrial (PDB1), Pyruvate dehydrogenase complex protein X component, mitochondrial (PDX1)
11. Pyruvic acid + Coenzyme A + NAD => Acetyl-CoA + Carbon dioxide + NADH; enzyme: Glutathione reductase (GLR1), Pyruvate dehydrogenase E1 component subunit beta, mitochondrial (PDB1), Pyruvate dehydrogenase complex protein X component, mitochondrial (PDX1)
12. Acetyl-CoA + water <=> (2R)-Homocitric acid + Coenzyme A; enzyme: Homocitrate synthase, mitochondrial (LYS21)
13. Acetyl-CoA <=> Coenzyme A + acetoacetyl-CoA; enzyme: Acetyl-CoA acetyltransferase (ERG10)
14. Acetyl-CoA + water => Coenzyme A + Acetic acid; enzyme: Acetyl-CoA hydrolase (ACH1)
15. Acetic acid + hydron + Coenzyme A <=> Acetyl-CoA + water; enzyme: Acetyl-CoA hydrolase (ACH1)
16. Acetyl-CoA + Adenosine monophosphate <=> Coenzyme A + Acetyl adenylate; enzyme: Acetyl-coenzyme A synthetase 1 (ACS1), Acetyl-coenzyme A synthetase 2 (ACS2)
17. Acetyl adenylate + Pyrophosphate <=> Acetic acid + Adenosine triphosphate; enzyme: Acetyl-coenzyme A synthetase 1 (ACS1), Acetyl-coenzyme A synthetase 2 (ACS2)
18. Adenosine triphosphate + Acetic acid + Coenzyme A => Adenosine monophosphate + Pyrophosphate + Acetyl-CoA; enzyme: Acetyl-coenzyme A synthetase 1 (ACS1)
19. Acetyl-CoA + Adenosine triphosphate + Hydrogen carbonate <=> ADP + Pyrophosphate + malonyl-CoA; enzyme: Acetyl-CoA carboxylase (FAS3)
20. Acetyl-CoA + Adenosine triphosphate + Hydrogen carbonate <=> Adenosine diphosphate + Pyrophosphate + Malonyl-CoA; enzyme: Acetyl-CoA carboxylase (FAS3)
21. Adenosine triphosphate + Pyruvic acid + Hydrogen carbonate <=> ADP + phosphate + Oxalacetic acid; enzyme: Pyruvate carboxylase 1 (PYC1), Acetyl-CoA carboxylase (FAS3), Pyruvate carboxylase 2 (PYC2)
22. Adenosine triphosphate + Oxalacetic acid <=> ADP + Phosphoenolpyruvic acid; enzyme: Phosphoenolpyruvate carboxykinase [ATP] (PCK1)
23. Phosphoenolpyruvic acid + hydron + ADP => Pyruvic acid + Adenosine triphosphate; enzyme: Pyruvate kinase 1 (PYK1)
24. Adenosine triphosphate + Pyruvic acid + Hydrogen carbonate <=> Adenosine diphosphate + Phosphate + Oxalacetic acid; enzyme: Pyruvate carboxylase 1 (PYC1), Acetyl-CoA carboxylase (FAS3), Pyruvate carboxylase 2 (PYC2)
25. Adenosine triphosphate + Oxalacetic acid => Phosphoenolpyruvic acid + Carbon dioxide + ADP; enzyme: Phosphoenolpyruvate carboxykinase [ATP] (PCK1)
26. Adenosine triphosphate + Oxalacetic acid <=> Adenosine diphosphate + Phosphoenolpyruvic acid; enzyme: Phosphoenolpyruvate carboxykinase [ATP] (PCK1)
27. NADH + hydron + Oxalacetic acid <=> (S)-Malic acid + NAD; enzyme: NAD-dependent malic enzyme, mitochondrial (MAE1)
28. Adenosine triphosphate + Pyruvic acid <=> ADP + Phosphoenolpyruvic acid; enzyme: Pyruvate kinase 1 (PYK1)
29. Adenosine triphosphate + Pyruvic acid <=> Adenosine diphosphate + Phosphoenolpyruvic acid; enzyme: Pyruvate kinase 1 (PYK1), Pyruvate kinase 2 (PYK2)
30. Pyruvic acid + Carbon dioxide + NADH + hydron <=> (S)-Malic acid + NAD; enzyme: NAD-dependent malic enzyme, mitochondrial (MAE1)
31. NAD + (S)-malate(2-) <=> NADH + hydron + Oxalacetic acid; enzyme: Malate dehydrogenase, peroxisomal (MDH3), Malate dehydrogenase, mitochondrial (MDH1)
32. NAD + Acetaldehyde + water => NADH + Acetic acid + hydron; enzyme: Potassium-activated aldehyde dehydrogenase, mitochondrial (ALD4)
33. Acetaldehyde + hydron + NADH <=> Ethanol + NAD; enzyme: NADP-dependent alcohol dehydrogenase 7 (ADH7), NADP-dependent alcohol dehydrogenase 6 (ADH6)
34. Acetyl-CoA + Alpha-Ketoisovaleric acid + water => 2-Isopropylmalic acid + hydron + Coenzyme A; enzyme: 2-isopropylmalate synthase 2, mitochondrial (LEU9), 2-isopropylmalate synthase (LEU4)
35. 2-Isopropylmalic acid + Coenzyme A <=> Acetyl-CoA + water + Alpha-Ketoisovaleric acid; enzyme: 2-isopropylmalate synthase 2, mitochondrial (LEU9), 2-isopropylmalate synthase (LEU4)